Curated chemical-gene interactions, Comparative Toxicogenomics Database
Organism: Homo sapiens

The compound results in decreased phosphorylation of protein:
- AKT1, MTOR, RPS6KB1 (PMID 24831963)

The compound results in increased cleavage of protein:
- CASP3, PARP1 (PMID 24831963)

The compound results in decreased expression of protein:
- BCL2 (PMID 24831963)

Interactions in context:
- PTEN protein inhibits the reaction [the compound results in increased cleavage of PARP1 protein] (PMID 24831963)
- PTEN protein affects the susceptibility to the compound (PMID 24831963)

Effects on cell and tissue processes:
- the compound results in increased apoptotic process, in Prostate, Cell Line, Tumor (PMID 24831963)
- the compound results in decreased cell growth, in A549 Cells (PMID 30125547)
- ZEB1 protein affects the reaction [the compound results in decreased cell growth], in A549 Cells (PMID 30125547)
- the compound affects the reaction [ZEB1 protein affects cell migration], in A549 Cells (PMID 30125547)
- the compound results in decreased cell migration, in Human Umbilical Vein Endothelial Cells (PMID 30125547)
- the compound results in decreased cell migration, in A549 Cells (PMID 30125547)
- ZEB1 protein affects the reaction [the compound results in decreased cell migration], in A549 Cells (PMID 30125547)
- the compound results in decreased cell population proliferation, in Prostate, Cell Line, Tumor (PMID 24831963)
- the compound results in decreased wound healing, spreading of cells, in A549 Cells (PMID 30125547)
- the compound results in decreased wound healing, spreading of cells, in Lung, Cell Line, Tumor (PMID 30125547)

Compound: 6-bromo-8-ethoxy-3-nitro-2H-chromene (MeSH C584755)
